Enzyme: PIAS2
Organism: Homo sapiens
Modification: sumoylation
Protein name: E3 SUMO-protein ligase PIAS2

Substrates and sites (the sources may list a subunit or partner of the modifying enzyme):
PARK7: Lys130 [HPRD; PMID 11477070, 12526767]